Serine/threonine-protein kinase 16 (gene STK16, UniProt O75716, HMDBP01422, locus 2q35); also called MPSK, Myristoylated and palmitoylated serine/threonine-protein kinase, Protein kinase PKL12, TGF-beta-stimulated factor 1, TSF-1, hPSK

Organism: Homo sapiens
Type: enzyme
EC: 2.7.11.1, 2.7.10.2
Location: Membrane; Lipid-anchor (Probable)
General function: Involved in protein kinase activity
Specific function: Protein kinase that act on both serine and threonine residues
Domains: Pkinase (PF00069)

Associated metabolites:
Adenosine triphosphate; ADP; TGF-beta

Gene Ontology:
Function: protein serine/threonine kinase activity; protein kinase activity; binding; catalytic activity; transferase activity; transferase activity, transferring phosphorus-containing groups; kinase activity; nucleoside binding; purine nucleoside binding; adenyl nucleotide binding; adenyl ribonucleotide binding; atp binding
Process: phosphate metabolic process; metabolic process; phosphorus metabolic process; protein amino acid phosphorylation; cellular metabolic process; phosphorylation

References:
PMID 14702039, PMID 15489334, PMID 17344846, PMID 9712705, PMID 10364453, PMID 10947953